Reaction class: C1c-C4a:C3b+N1a+*-*+*+O4a:C1b-C1b
KEGG reaction class RC00576 (atom-type changes at the reaction centre, the different atoms and the matched atoms)

Substrate-product pairs
- Succinate semialdehyde / gamma-Amino-gamma-cyanobutanoate

Reactions
- Succinate semialdehyde + Hydrogen cyanide + Ammonia <=> gamma-Amino-gamma-cyanobutanoate + H2O (R01650)
